Organism: Burkholderia pseudomallei (strain 1710b)

Sub-pathway: chorismate from D-erythrose 4-phosphate and phosphoenolpyruvate
Step 2 of 7: 3-dehydroquinate synthase, gene aroB (BURPS1710b_3728), UniProt Q3JMW1, EC 4.2.3.4
  7-phospho-2-dehydro-3-deoxy-D-arabino-heptonate = 3-dehydroquinate + phosphate [RHEA:21968]
  Cofactors: Co(2+), Zn(2+), NAD(+)
  Location: Cytoplasm
  Evidence for the pathway: by sequence model
Step 5 of 7: Shikimate kinase, gene aroK (BURPS1710b_3729), UniProt Q3JMW0, EC 2.7.1.71
  shikimate + ATP = 3-phosphoshikimate + ADP + H(+) [RHEA:13121]
  Cofactors: Mg(2+)
  Location: Cytoplasm
  Evidence for the pathway: by sequence model
Step 7 of 7: Chorismate synthase, gene aroC (BURPS1710b_1867), UniProt Q3JT35, EC 4.2.3.5
  5-O-(1-carboxyvinyl)-3-phosphoshikimate = chorismate + phosphate [RHEA:21020]
  Cofactors: FMNH2
  Evidence for the pathway: by sequence model

Pathway: chorismate biosynthesis (metabolic intermediate biosynthesis) in Burkholderia pseudomallei (strain 1710b).
